# ent-Beyerene
KEGG compound C22911
Also called: ent-Beyer-15-ene; Beyer-15-ene

[Properties]
  Formula: C20H32
  Exact mass: 272.2504
  Mol weight: 272.47

[Reactions]
  ent-Copalyl diphosphate <=> ent-Beyerene + Diphosphate (R13313, EC 4.2.3.229)

[Cross-references]
  PubChem: 497620262
